Pyruvate Metabolism II: Acetyl-CoA, Acetogenesis from Pyruvate in Methanococcus maripaludis
Subsystem of Richards2016 - Genome-scale metabolic reconstruction of Methanococcus maripaludis (iMR539) (BioModels BIOMD0000001099), a genome-scale metabolic model of Methanococcus maripaludis. It holds 2 reactions and 2 genes.

1. Acetate:CoA ligase (AMP-forming), EC 6.2.1.1
   H+ + CoA + Acetate + ATP => Acetyl-CoA + PPi + AMP  (cytosol)
   Genes: MMP0148

2. Acetate:CoA ligase (ADP-forming), EC 6.2.1.13
   CoA + Acetate + ATP => Acetyl-CoA + Phosphate + ADP  (cytosol)
   Genes: MMP0253

Genes: MMP0148, MMP0253